# FUBP1
Organism: Homo sapiens
Identifier: Q96AE4
Protein name: Far upstream element-binding protein 1

Regulation collected from pathway and interaction resources:
PUF60 (Poly(U)-binding-splicing factor PUF60) inhibits FUBP1 [DIP, ELM, HINT, HPRD, HuRI, LMPID, SPIKE; PMID 20711187, 29997244, 10882074, 11239393, 20420426]
ATR (Serine/threonine-protein kinase ATR) acts on FUBP1 [SPIKE; PMID 17478428]
Signalling regulators without a cited paper, each activates FUBP1: MAP3K7 [PhosphoNetworks, Wang]
Signalling regulators without a cited paper, each acts on FUBP1: SRC [HPRD, PhosphoSite, iPTMnet, phosphoELM]
AR (Androgen receptor) regulates transcription of FUBP1 [HTRIdb; PMID 20610535]
E2F4 (Transcription factor E2F4) regulates transcription of FUBP1 [HTRIdb; PMID 17531812]
STAT5A (Signal transducer and activator of transcription 5A) induces transcription of FUBP1 [TFactS; PMID 16293640]
STAT5B (Signal transducer and activator of transcription 5B) induces transcription of FUBP1 [TFactS; PMID 16293640]
STAT6 (Signal transducer and activator of transcription 6) regulates transcription of FUBP1 [PAZAR; PMID 21828071]
TAL1 (T-cell acute lymphocytic leukemia protein 1) induces transcription of FUBP1 [SIGNOR; PMID 30653565]
Phosphorylation at Tyr58 by SRC [HPRD, PhosphoSite, phosphoELM]
Phosphorylation at Tyr268 by SRC [PhosphoSite]
Phosphorylation at Tyr625 by SRC [HPRD, PhosphoSite]
Binding partners, no direction known: AIMP2 [HINT, HPRD, IntAct, Lit-BM-17; PMID 12819782, 21285945, 21988832]; CELF1 [HPRD, SPIKE; PMID 16169070]; CHD3 [HPRD, SPIKE; PMID 16169070]; CRMP1 [HPRD, SPIKE; PMID 16169070]; IMMT [HPRD, SPIKE; PMID 11239393, 16713569]; SMN1 [HINT, HPRD, Lit-BM-17; PMID 10734235, 19928837]; TLE1 [HPRD, SPIKE; PMID 16169070]; VIM [HPRD, SPIKE; PMID 16169070]

Intercellular roles and location: intracellular